Reaction: sn-glycerol 3-phosphate (MNXM66) + Acyl-CoA (MNXM729261) = CoA (MNXM727276) + Acyl-sn-glycerol 3-phosphate (MNXM728517)
Not balanced or not checked.

The same reaction in each source database:
- ModelSEED: Glycerol-3-phosphate + Acyl-CoA = CoA + Acyl-sn-glycerol 3-phosphate

Names: Glycerol-3-phosphate O-acyltransferase 2; GPT2_1

Source identifiers: ModelSEED rxn30134
MetaNetX MNXR179151
